acyl carrier protein metabolism

Organism: Homo sapiens
Source: HumanCyc (Pathway Commons 12) PWY-6012

Steps in order:

1. a holo-[acp] + H2O → 4'-phosphopantetheine + an apo-[acp]
Inputs: a holo-[acp] (APO-ACP) + H2O
Outputs: 4'-phosphopantetheine + an apo-[acp] (APO-ACP)
Location: cytosol
EC 3.1.4.14
Next: step 2

2. an apo-[acp] + coenzyme A → adenosine 3',5'-bisphosphate + a holo-[acp]
Inputs: coenzyme A + an apo-[acp] (APO-ACP)
Outputs: adenosine 3',5'-bisphosphate + a holo-[acp] (APO-ACP)
Location: cytosol
Enzyme or catalyst: L-aminoadipate-semialdehyde dehydrogenase-phosphopantetheinyl transferase [multifunctional] (AASDHPPT) (EC 2.7.8.7)
PMID: 12815048
Next: step 1

Participating genes (2): AASDHPPT, APO-ACP